tomoregulin-2
KEGG ortholog K23608
Symbol: TMEFF2

Functional classification
KEGG Orthology (KO) > Brite Hierarchies > Protein families: metabolism > Peptidases and inhibitors
Peptidases and inhibitors > Peptidase inhibitors > Family I1: Kazal family

Genes in model organisms
Homo sapiens (human): TMEFF2
Mus musculus (house mouse): Tmeff2
Rattus norvegicus (rat): Tmeff2
Danio rerio (zebrafish): tmeff2a, tmeff2b

References
Horie M et al. Identification and characterization of TMEFF2, a novel survival factor for hippocampal and mesencephalic neurons. Genomics 67:146-52 (2000) doi:10.1006/geno.2000.6228
